st8sia3 (ZFIN:ZDB-GENE-060228-4)
Organism: Danio rerio
Type: Gene Ontology causal activity model

Annotated activities:
- st8sia3 has alpha-N-acetylneuraminate alpha-2,8-sialyltransferase activity [sequence similarity: PMID 15843597]
- st8sia3 acts causally upstream of or within muscle organ development [mutant phenotype: PMID 18265011]
- st8sia3 acts causally upstream of or within muscle cell cellular homeostasis [mutant phenotype: PMID 18265011]